Caption: A. Venn diagram illustrates the number of genes (in brackets) regulated by pioglitazone in control PBMCs (black left circle) and in lupus PBMCs (red right circle), as well as their directionality (bar graphs). In the overlap of both, the Venn diagram shows in the middle the number of genes modified by pioglitazone in control as well as in lupus PBMCs, and on each side the number of genes modified by pioglitazone only in control PBMCs (left) or only in lupus PBMCs (right). In the genes modified by pioglitazone in control and lupus PBMCs, 9 genes were not regulated in the same direction (down-regulated in control PBMCs, but up-regulated in lupus PBMCs or vice-versa). B. T-cell receptor signaling pathway in SLE PBMCs is modulated by pioglitazone, as assessed by Ingenuity Pathway Systems. Genes highlighted in green are significantly transcriptionally repressed in the pioglitazone-treated PBMCs, while genes highlighted in red are upregulated by the drug. C. Resulting transcriptional network analysis displays IFN- γ as an important regulatory node in pioglitazone-treated lupus PBMCs. T-cell related genes are in red characters. The figure displays the transcriptional network (Genomatix Pathway System) obtained from the genes that were co-cited in PubMed abstracts in the same sentence linked to a function word (128 of 372 genes regulated with a q-value<0.05 and fold-change ≥ 1.5 for the up-regulated genes and ≤ 0.7 for the down-regulated genes).
Paper: The peroxisome-proliferator activated receptor-γ agonist pioglitazone modulates aberrant T cell responses in systemic lupus erythematosus. Wenpu Zhao, et al. Clin Immunol. ;149(1):119-132. PMC4184099, F1
Pathway figure: The peroxisome-proliferator activated receptorG agonist pioglitazone modulates aberrant T cell responses in systemic lupus erythematosus
